Relations of Homo sapiens BUD13 in Comparative Toxicogenomics Database, through Pathway Commons
Gene-to-gene relations here were derived automatically, often by joining two papers through a shared chemical. They need not mean that one gene acts on the other.

BUD13 is affected by 2,3,7,8-tetrachlorodibenzodioxine [PMID 21570461, 22574217]; CGP 52608 [PMID 28238834]; Delta(9)-tetrahydrocannabinol [PMID 29691375]; FR900359 [PMID 37730182]; N(alpha)-methyl-L-tryptophan [PMID 31054353]; Resveratrol [PMID 23557933]; acrylamide [PMID 32763439]; aristolochic acid A [PMID 33212167]; benzo[a]pyrene diol epoxide I [PMID 20382639]; bisphenol A [PMID 29275510, 33221593]; caffeine [PMID 35688186]; cisplatin [PMID 27594783]; copper(II) sulfate [PMID 19549813]; coumarin [PMID 35688186]; cyclosporin A [PMID 25562108]; doxorubicin [PMID 29803840]; formaldehyde [PMID 20655997]; menadione [PMID 20044591]; temozolomide [PMID 31758290]; valproic acid [PMID 23179753, 25979313, 27188386].
BUD13 is in a complex with RORA.